NAD(+) biosynthesis in Escherichia coli (strain 55989 / EAEC)

Class: Cofactor biosynthesis

Sub-pathway: NAD(+) from deamido-NAD(+) (ammonia route)
Step 1 of 1: NH(3)-dependent NAD(+) synthetase, gene nadE (EC55989_1908), UniProt B7L6L4, EC 6.3.1.5
  deamido-NAD(+) + NH4(+) + ATP = AMP + diphosphate + NAD(+) + H(+) [RHEA:21188]
  Evidence for the pathway: by sequence model

Sub-pathway: nicotinate D-ribonucleotide from nicotinate
Step 1 of 1: Nicotinate phosphoribosyltransferase, gene pncB (EC55989_0980), UniProt B7LE31, EC 6.3.4.21
  5-phospho-alpha-D-ribose 1-diphosphate + nicotinate + ATP + H2O = nicotinate beta-D-ribonucleotide + ADP + phosphate + diphosphate [RHEA:36163]
  Function: Catalyzes the synthesis of beta-nicotinate D-ribonucleotide from nicotinate and 5-phospho-D-ribose 1-phosphate at the expense of ATP.
  Evidence for the pathway: by sequence model

Sub-pathway: quinolinate from iminoaspartate
Step 1 of 1: Quinolinate synthase, gene nadA (EC55989_0729), UniProt B7LAF1, EC 2.5.1.72
  iminosuccinate + dihydroxyacetone phosphate => quinolinate + phosphate + 2 H2O + H(+) [RHEA:25888]
  Cofactors: [4Fe-4S] cluster
  Location: Cytoplasm
  Function: Catalyzes the condensation of iminoaspartate with dihydroxyacetone phosphate to form quinolinate.
  Evidence for the pathway: by sequence model
